Organism: Synechococcus elongatus (strain ATCC 33912 / PCC 7942 / FACHB-805) (Anacystis nidulans R2)

Member: Glycerol-3-phosphate dehydrogenase [NAD(P)+], gene gpsA (Synpcc7942_2522), UniProt Q935Z2, EC 1.1.1.94
  dihydroxyacetone phosphate + NADH + H(+) => sn-glycerol 3-phosphate + NAD(+) [RHEA:11092]
  dihydroxyacetone phosphate + NADPH + H(+) => sn-glycerol 3-phosphate + NADP(+) [RHEA:11096]
  Location: Cytoplasm
  Evidence for the pathway: by sequence model

Pathway: glycerophospholipid metabolism (membrane lipid metabolism) in Synechococcus elongatus (strain ATCC 33912 / PCC 7942 / FACHB-805) (Anacystis nidulans R2).
